2,4-thiazolidinedione
Homo sapiens, Comparative Toxicogenomics Database, MeSH C089946

2,4-thiazolidinedione results in decreased expression of protein:
- BCL2, CCND1, CDK4, PCNA, RB1 (PMID 15916743)

2,4-thiazolidinedione results in increased expression of protein:
- BAX, CDKN1A, CDKN1B (PMID 15916743)

2,4-thiazolidinedione results in decreased expression of mRNA:
- CYP1A1 (PMID 15521013)

2,4-thiazolidinedione binds to protein:
- PPARG (PMID 15916743)

Interactions in context:
- 2,4-thiazolidinedione binds to and results in increased activity of PPARG protein (PMID 15521013)
